SGSH (Homo sapiens): relations recorded in Comparative Toxicogenomics Database
Gene-to-gene relations here were derived automatically, often by joining two papers through a shared chemical. They need not mean that one gene acts on the other.

SGSH has its expression controlled by TGFB1 [PMID 30165855].
SGSH is affected by 17beta-estradiol [PMID 30165855]; 2-methylcholine [PMID 21179406]; 2-palmitoylglycerol [PMID 37199045]; 4,4'-sulfonyldiphenol [PMID 31601247, 34186270]; Arsenic [PMID 25304211]; Bisphenol B [PMID 34186270]; Selenium [PMID 19244175]; aristolochic acid A [PMID 33212167]; atrazine [PMID 22378314]; benzo[a]pyrene [PMID 22316170]; bisphenol A [PMID 22576693, 34186270]; bortezomib [PMID 20977926]; butan-1-ol [PMID 29432896]; butanal [PMID 26079696]; cadmium atom [PMID 24376830]; cisplatin [PMID 27392435]; copper(II) sulfate [PMID 19549813]; cyclosporin A [PMID 20106945, 25562108]; doxorubicin [PMID 29803840]; ivermectin [PMID 32959892]; sodium arsenite [PMID 20816728]; valproic acid [PMID 25979313, 29154799].